Heparan-sulfate-GlcA2S (cpd27241) in ModelSEED biochemistry

formula C12H16NO17R2S2, charge -3; SMILES *O[C@@H]1O[C@H](C(=O)[O-])[C@@H](O[C@H]2O[C@H](CO)[C@@H](O*)[C@H](O)[C@H]2NS(=O)(=O)[O-])[C@H](O)[C@H]1OS(=O)(=O)[O-]

Synonyms: a [heparan-sulfate]-2-O-sulfo-beta-D-glucuronate

MetaCyc Heparan-sulfate-GlcA2S

Formed in:
- 3-phosphoadenylylsulfate + Heparan-sulfate-D-glucuronate <=> Adenosine 3-5-bisphosphate + H+ + Heparan-sulfate-GlcA2S (rxn21945, EC 2.8.2.-)
Consumed in:
- H2O + Heparan-sulfate-GlcA2S <=> Sulfate + H+ + Heparan-sulfate-D-glucuronate (rxn21960, EC 3.1.6.18)